mat2aa (ZFIN:ZDB-GENE-030131-2049)
Organism: Danio rerio
Type: Gene Ontology causal activity model

Annotated activities:
- mat2aa acts causally upstream of or within cardiac muscle cell development [mutant phenotype: PMID 23283723]
- mat2aa acts causally upstream of or within circulatory system development [mutant phenotype: PMID 25557781]